MNXR103569: RE1906

Reaction: 9-cis-retinal (MNXM1364169) + H(+) (MNXM1) + O2 (MNXM735438) + NADPH (MNXM738702) = 4-OH-Retinal (MNXM37693) + NADP(+) (MNXM5) + H2O (WATER)
Mass and charge balanced.
Compounds:
- 9-cis-retinal (MNXM1364169; chebi:78273), C20H28O, charge 0, SMILES CC1=C(/C=C/C(C)=C\C=C\C(C)=C\C=O)C(C)(C)CCC1
- H(+) (MNXM1; mnx:PROTON), H, charge 1, SMILES [H+]
- O2 (MNXM735438; chebi:15379), O2, charge 0, SMILES O=O
- NADPH (MNXM738702; chebi:57783), C21H26N7O17P3, charge -4, SMILES NC(=O)C1=CN([C@@H]2O[C@H](COP(=O)([O-])OP(=O)([O-])OC[C@H]3O[C@@H](N4C=NC5=C4N=CN=C5N)[C@H](OP(=O)([O-])[O-])[C@@H]3O)[C@@H](O)[C@H]2O)C=CC1
- 4-OH-Retinal (MNXM37693; chebi:191486), C20H28O2, charge 0, SMILES CC1=C(/C=C/C(C)=C/C=C/C(C)=C/C=O)C(C)(C)C(O)CC1
- NADP(+) (MNXM5; chebi:58349), C21H25N7O17P3, charge -3, SMILES NC(=O)C1=CC=C[N+]([C@@H]2O[C@H](COP(=O)([O-])OP(=O)([O-])OC[C@H]3O[C@@H](N4C=NC5=C4N=CN=C5N)[C@H](OP(=O)([O-])[O-])[C@@H]3O)[C@@H](O)[C@H]2O)=C1
- H2O (WATER; mnx:WATER), H2O, charge 0, SMILES [H]O[H]

The same reaction in each source database:
- BiGG RE1906C (RE1906): H2O H2O + Nicotinamide adenine dinucleotide phosphate + 4-OH-retinal = H+ + Nicotinamide adenine dinucleotide phosphate - reduced + O2 O2 + Cis-9-retinal
- VMH RE1906C: O2 + h + Nicotinamide adenine dinucleotide phosphate - reduced + all-trans-retinal => Water + Nicotinamide adenine dinucleotide phosphate + 4-OH-retinal
